Thermodynamics of the reactions of glucose dehydrogenase (EC 1.1.1.47), NIST TECRDB

-D-glucose(aq) + NAD(aq) = D-glucono-1,5-lactone(aq) + NADH(aq)
  Brink N.G.; Acta Chem. Scand.; 7 1081 (1953). Method: spectrophotometry. Buffer: phosphate (0.13 mol dm-3).
  - K' 3.1, T 294.15 K, pH 7, rating C
-D-glucose(aq) + NAD(aq) = D-glucono-1,5-lactone(aq) + NADH(aq)
  Strecker H.J.; Korkes S.; J. Biol. Chem.; 196 769 (1952). Method: spectrophotometry. Buffer: phosphate (0.05 mol dm-3).
  - K' 15, T 303.15 K, pH 6.7, rating C